RHEA:31575: 8-oxo-dGTP diphosphatase

Enzyme classification: EC 3.6.1.55, 8-oxo-dGTP diphosphatase
Equation: 8-oxo-dGTP + H2O = 8-oxo-dGMP + diphosphate + H(+)
Left side:
- 8-oxo-dGTP [8-oxo-dGTP(4−)]: CHEBI:77896; formula C10H12N5O14P3, charge -4; SMILES Nc1nc2c([nH]c(=O)n2[C@H]2C[C@H](O)[C@@H](COP(=O)([O-])OP(=O)([O-])OP(=O)([O-])[O-])O2)c(=O)[nH]1
- H2O [water]: CHEBI:15377; formula H2O, charge 0; SMILES O
Right side:
- 8-oxo-dGMP [8-oxo-dGMP(2−)]: CHEBI:63224; formula C10H12N5O8P, charge -2; SMILES Nc1nc2c([nH]c(=O)n2[C@H]2C[C@H](O)[C@@H](COP(=O)([O-])[O-])O2)c(=O)[nH]1
- diphosphate [diphosphate(3−)]: CHEBI:33019; formula HO7P2, charge -3; SMILES O=P([O-])([O-])OP(=O)([O-])O
- H(+) [hydron]: CHEBI:15378; formula H, charge 1; SMILES [H+]
Reaction SMILES (left to right): N/C1=N/C2=C(NC(=O)N2[C@H]2C[C@H](O)[C@@H](COP(=O)([O-])OP(=O)([O-])OP(=O)([O-])[O-])O2)C(=O)N1.[H]O[H]>>N/C1=N/C2=C(NC(=O)N2[C@H]2C[C@H](O)[C@@H](COP(=O)([O-])[O-])O2)C(=O)N1.O=P([O-])([O-])OP(=O)([O-])O.[H+]
Status: approved, chemically balanced.
Gene Ontology function: GO:0035539 8-oxo-7,8-dihydrodeoxyguanosine triphosphate pyrophosphatase activity
Cross-references: Reactome R-HSA-2395849.6; Reactome R-HSA-2395869.6; EcoCyc RXN-11396; MetaCyc RXN-11396; KEGG R09832

Enzymes curated in Swiss-Prot (21 proteins, 18 organisms):
- Arabidopsis thaliana (Mouse-ear cress): NUDT1, Nudix hydrolase 1 (Q9CA40; experimental; PMID:17804481)
- Canis lupus familiaris (Dog) (Canis familiaris): NUDT1, Oxidized purine nucleoside triphosphate hydrolase (F1P963; physiological direction left-to-right; experimental; PMID:29281266, PMID:30304478, PMID:32144205)
- Danio rerio (Zebrafish) (Brachydanio rerio): nudt1, Oxidized purine nucleoside triphosphate hydrolase (Q7ZWC3; physiological direction left-to-right; experimental; PMID:26862114)
- Escherichia coli (strain K12): mutT, 8-oxo-dGTP diphosphatase (P08337; experimental; PMID:1309939, PMID:15850400, PMID:23481913, PMID:9311918)
- Homo sapiens (Human): NUDT1, Oxidized purine nucleoside triphosphate hydrolase (P36639; physiological direction left-to-right; experimental; PMID:10373420, PMID:10608900, PMID:11139615, PMID:11756418, PMID:12857738, PMID:16607562, PMID:21787772, PMID:22556419, PMID:24695224, PMID:24695225, PMID:26999531, PMID:28035004, PMID:30304478, PMID:7782328, PMID:8226881)
- Mus musculus (Mouse): Nudt1, Oxidized purine nucleoside triphosphate hydrolase (P53368; physiological direction left-to-right; experimental; PMID:11572992, PMID:29281266, PMID:30304478, PMID:7592783)
- Rattus norvegicus (Rat): Nudt1, Oxidized purine nucleoside triphosphate hydrolase (P53369; physiological direction left-to-right; experimental; PMID:30304478, PMID:7586133)
- Saccharomyces cerevisiae (strain ATCC 204508 / S288c) (Baker's yeast): PCD1, Peroxisomal coenzyme A diphosphatase 1, peroxisomal (Q12524; physiological direction left-to-right; experimental; PMID:15475388)
- Bacillus subtilis (strain 168): ytkD, Putative 8-oxo-dGTP diphosphatase YtkD (O35013); mutT, Putative 8-oxo-dGTP diphosphatase (P96590)
- Buchnera aphidicola subsp. Acyrthosiphon pisum (strain APS) (Acyrthosiphon pisum symbiotic bacterium): mutT, 8-oxo-dGTP diphosphatase (P57298; by similarity)
- Buchnera aphidicola subsp. Schizaphis graminum (strain Sg): mutT, 8-oxo-dGTP diphosphatase (Q8K9U2; by similarity)
- Haemophilus influenzae (strain ATCC 51907 / DSM 11121 / KW20 / Rd): mutT, 8-oxo-dGTP diphosphatase (P44932; by similarity)
- Mycobacterium tuberculosis (strain ATCC 25618 / H37Rv): mutT3, Putative 8-oxo-dGTP diphosphatase 3 (P9WIX9); mutT2, Putative 8-oxo-dGTP diphosphatase 2 (P9WIY1)
- Mycobacterium tuberculosis (strain CDC 1551 / Oshkosh): mutT3, Putative 8-oxo-dGTP diphosphatase 3 (P9WIX8); mutT2, Putative 8-oxo-dGTP diphosphatase 2 (P9WIY0)
- Proteus vulgaris: mutT, 8-oxo-dGTP diphosphatase (P32090; by similarity)
- Streptococcus mutans serotype c (strain ATCC 700610 / UA159): mutX, 8-oxo-dGTP diphosphatase (P95781)
- Streptococcus pneumoniae (strain ATCC BAA-255 / R6): mutX, 8-oxo-dGTP diphosphatase (P59659)
- Streptococcus pneumoniae serotype 4 (strain ATCC BAA-334 / TIGR4): mutX, 8-oxo-dGTP diphosphatase (P41354)

Literature: PMID:15850400, PMID:11139615, PMID:17804481, PMID:28035004
